# Octane
KEGG compound C01387
Also called: n-Octane

## Properties
- Formula: C8H18
- Exact mass: 114.1409
- Mol weight: 114.23

## Reactions
- Octane + 2 Reduced rubredoxin + Oxygen + 2 H+ <=> 1-Octanol + 2 Oxidized rubredoxin + H2O (R02879, EC 1.14.15.3)

## Classification
- Lipids > FA  Fatty acyls > FA11 Hydrocarbons

## Cross-references
- CAS: 111-65-9
- PubChem: 4581
- ChEBI: 17590
- LIPIDMAPS: LMFA11000002
- KNApSAcK: C00035857
- PDB-CCD: OCT[PDBj]
- J-GLOBAL: J10.709C
